1,4-Cineole
KEGG compound C16909
Also called: 1,4-Epoxy-p-menthane

Properties:
  Formula: C10H18O
  Exact mass: 154.1358
  Mol weight: 154.25

Classification:
  Lipids > PR  Prenol lipids > PR01 Isoprenoids > PR0102 C10 isoprenoids (monoterpenes) > PR010209 Menthane monoterpenoids
  Phytochemical compounds > Terpenoids > Monoterpenoids (C10) > Cyclic monoterpenes

Cross-references:
  CAS: 470-67-7
  PubChem: 96023402
  ChEBI: 80788
  KNApSAcK: C00010825
  J-GLOBAL: J5.939K
